Reaction: lactose galactohydrolase
KEGG reaction R01678

Equation:
Lactose + H2O <=> alpha-D-Glucose + D-Galactose

Compounds:
  H2O (C00001, H2O)
  D-Galactose (C00124, C6H12O6)
  Lactose (C00243, C12H22O11)
  alpha-D-Glucose (C00267, C6H12O6)

Substrate-product pairs:
  D-Galactose / Lactose (RC00049)
  Lactose / alpha-D-Glucose (RC00049)

Pathways:
  Galactose metabolism (map00052)
  Metabolic pathways (map01100)

Enzymes:
  lactase (EC 3.2.1.108)
  beta-galactosidase (EC 3.2.1.23)

Orthologs:
  beta-galactosidase (lacZ, K01190): Arabidopsis AT3G54440; E. coli lacZ
  lactase-phlorizin hydrolase (LCT, K01229): human LCT
  evolved beta-galactosidase subunit alpha (ebgA, K12111): E. coli ebgA
  evolved beta-galactosidase subunit beta (ebgC, K12112): E. coli ebgC
  beta-galactosidase (GLB1, ELNR1, K12309): human GLB1; Arabidopsis BGAL17, BGAL2

Comment:
  Same as: R06098
